Pathway figure: Phosphatase: PP2A structural importance, regulation and its aberrant expression in cancer
Paper: Phosphatase: PP2A structural importance, regulation and its aberrant expression in cancer. Parthasarathy Seshacharyulu, et al. Cancer Lett. ;335(1):9-18. PMC3665613, Figure 3
Possible Homo sapiens genes, matched automatically to the figure's text: WNT6, WNT5B, WNT4, WNT5A, WNT3, WNT8A, WNT3A, WNT1, WNT2, WNT2B, WNT7A, WNT16, AKT2, AKT1, WNT11, WNT10A, WNT7B, PPP2CA, WNT8B, WNT10B, BAD, WNT9A, AKT3, WNT9B

Caption: Methylation and phosphorylation are two major post translation modifications of PP2A. The conserved sequence TPDYFL in PP2Ac undergoes phosphorylation and methylation, respectively. Phosphorylation of Y307 by receptor associated tyrosine kinases effectively decreases the PP2A activity by inhibiting the interaction of the catalytic subunit with the scaffold subunit. On the other hand, the addition of the methyl group to PP2Ac by LCMT1 at L309 by PP2A-methyltransferase (PPMT) will enhance the specific binding of the AC dimer to the distinct B regulatory subunit providing the enzymatic activity. PP2A activity is indispensable for every cell and takes part in the majority of the cellular pathways. Phosphorylation at Thr-308 and Ser-473 leads to activation of Akt and is associated with PP2A activation. PP2A also possesses a vital role in the Wnt signaling pathway and phosphorylation of PP2A-B56 directs the activation of the Wnt pathway. In addition to these pathways, PP2A activity is indispensable in apoptosis. BAD (pro-apoptotic) and Bcl-2 are also regulated by PP2A. Phosphorylation of BAD suppresses, and its dephosphorylation by PP2A promotes pro-apoptotic activity. In addition, phosphorylation of Bcl-2 activates, and its dephosphorylation by PP2A suppresses anti-apoptotic activity. Thus, this diagrammatic representation will elucidate the importance of PP2A during cell growth survival and apoptosis.
